Reaction: 2-methylsulfanyl-N(6)-dimethylallyladenosine(37) in tRNA + AH2 + O2 = N(6)-[(2E)-4-hydroxy-3-methylbut-2-en-1-yl]-2-(methylsulfanyl)adenosine(37) in tRNA + A + H2O
Not balanced or not checked.
Compounds:
- 2-methylsulfanyl-N(6)-dimethylallyladenosine(37) in tRNA (MNXM1090080; rheaG:10376)
- AH2 (MNXM1105763; chebi:17499), H4*, charge 0, SMILES [H][*]([H])([H])[H]
- O2 (MNXM735438; chebi:15379), O2, charge 0, SMILES O=O
- N(6)-[(2E)-4-hydroxy-3-methylbut-2-en-1-yl]-2-(methylsulfanyl)adenosine(37) in tRNA (MNXM1135044; rheaG:17048)
- A (MNXM35; chebi:13193), H4*, charge 0, SMILES [H][*]([H])([H])[H]
- H2O (WATER; mnx:WATER), H2O, charge 0, SMILES [H]O[H]

The same reaction in each source database:
- Rhea: 2-methylsulfanyl-N(6)-dimethylallyladenosine(37) in tRNA + AH2 + O2 = N(6)-[(2E)-4-hydroxy-3-methylbut-2-en-1-yl]-2-(methylsulfanyl)adenosine(37) in tRNA + A + H2O

Names: tRNA 2-(methylsulfanyl)-N(6)-isopentenyladenosine(37) hydroxylase
EC numbers: 1.14.99.69 (tRNA 2-(methylsulfanyl)-N(6)-isopentenyladenosine(37) hydroxylase)
Source identifiers: Rhea 65812
MetaNetX MNXR194505
